Caption: Human leukocyte antigen (HLA)-I antigen-processing and presentation pathway. (A) This model depicting how a pathogen (e.g., human immunodeficiency virus) is taken up and processed into small peptides (8–16aa) before binding to HLA-I molecule. (B) HLA-I is assembled in endoplasmic reticulum (ER) and consists of heavy chain and β-2 microglobulin (β2M). Proteins and antigen are degraded/processed by cytosolic and nuclear proteasomes resulting in short peptides called epitopes. Epitopes are translocated into the ER via transporter associated with antigen presentation (TAP). These peptides may require additional trimming in the ER prior to binding to HLA-I molecules. Eventually, epitope:HLA complex will be transported via the Golgi and presented on the cell surface of CD8+ T cell. (C) Recognition of the epitope:HLA-I complex via T cell receptor (TCR) activates cytotoxic T cell (CTL) that releases perforin and granzyme B (GzmB) to eliminate the infected cell.
Paper: Human Leukocyte Antigen (HLA) and Immune Regulation: How Do Classical and Non-Classical HLA Alleles Modulate Immune Response to Human Immunodeficiency Virus and Hepatitis C Virus Infections?. Nicole B. Crux, et al. Front Immunol. 2017;8:832. PMC5513977, Figure 2
Pathway figure: Human leukocyte antigen (HLA)-I antigen-processing and presentation pathway
